Riboflavin biosynthesis in Chlamydia trachomatis serovar L2 (strain ATCC VR-902B / DSM 19102 / 434/Bu)

Class: Cofactor biosynthesis

Sub-pathway: riboflavin from 2-hydroxy-3-oxobutyl phosphate and 5-amino-6-(D-ribitylamino)uracil
Step 1 of 2: 6,7-dimethyl-8-ribityllumazine synthase, gene ribH (CTL0101), UniProt B0B8V8, EC 2.5.1.78
  (2S)-2-hydroxy-3-oxobutyl phosphate + 5-amino-6-(D-ribitylamino)uracil = 6,7-dimethyl-8-(1-D-ribityl)lumazine + phosphate + 2 H2O + H(+) [RHEA:26152]
  Function: Catalyzes the formation of 6,7-dimethyl-8-ribityllumazine by condensation of 5-amino-6-(D-ribitylamino)uracil with 3,4-dihydroxy-2-butanone 4-phosphate. This is the penultimate step in the biosynthesis of riboflavin.
  Evidence for the pathway: by sequence model
